Automatic matches of the figure's words to Homo sapiens gene names (unchecked): NLRP3, HMGB1, BAX, STAT3, GSDMC
Automatic matches of the figure's words to Mus musculus gene names (unchecked): Nlrp3, Hmgb1, Bax, H20, Stat3, Gsdmc

Caption: Molecular mechanisms and cellular physiology of pyroptosis. The molecular mechanism of pyroptosis is primarily divided into the canonical pathway (dependent on caspase-1) and the noncanonical pathway (dependent on caspase-4/5/11 or mediated by caspase-3 or caspase-8). (A) NLRP1, NLRP3, NLRC4, AIM2, and pyrin inflammasomes trigger pyroptosis by inducing the activation of caspase-1. Here, the NLRP3 inflammasome is shown as an example in the figure. The pathway is mainly initiated through the binding of DAMPs or PAMPs to PRRs. PRRs can then recruit the adaptor ASC and pro-caspase-1 to form inflammasomes (the NLRP1 and NLRC4 inflammasomes are exceptions in which ASC is not needed). Procaspase-1 is cleaved by inflammasomes to activate caspase-1, and activated caspase-1 leads to the maturation of IL-1β and IL-18 and the cleavage of GSDMD at 272FLTD275 to generate the N- and C-termini. The N-terminus forms oligomers and translocates to the cell membrane, which finally induces pyroptosis and the secretion of intracellular substances, such as IL-1β, IL-18, HMGB1, ATP, and LDH. Moreover, the released cytokines and DAMPs trigger inflammation and the subsequent immune response. (B) The caspase-4/-5/-11-dependent noncanonical pathway is triggered by LPS directly interacting with the CARD of pro-caspase-4/-5/-11 (caspase-4/-5 in humans; caspase-11 in mice). Subsequently, this interaction contributes to the activation of caspase and the cleavage of GSDMD to yield the N- and C-termini. The N-terminus forms oligomers and translocates to the cell membrane to induce pyroptosis. (C) The caspase-3-mediated noncanonical pathway is primarily initiated by chemotherapies, mitochondrial dysfunction, or the accumulation of generated ROS. This pathway shares a common upstream signaling pathway with apoptosis; nevertheless, the switch between apoptosis and pyroptosis depends on the cellular content of GSDME. Chemotherapy induces the translocation of BAX/BAK to the mitochondrial outer membrane to form pores, resulting in MOMP and cytochrome C release. Subsequently, this process even sequentially activates caspase-9 and caspase-3. Moreover, caspase-3 is also activated by death receptor signaling-induced caspase-8. Activated caspase-3 can cleave GSDME after Asp270 to generate the C- and N-termini. Similarly, the N-terminus forms oligomers and translocates to the cell membrane to induce pyroptosis. (D) GSDMC is upregulated by the PD-L1/p-STAT3 axis and specifically cleaved by death receptor signaling-induced caspase-8. The GSDMC N-terminus forms oligomers and translocates to the cell membrane to induce pyroptosis.
Paper: Inflammation-related pyroptosis, a novel programmed cell death pathway, and its crosstalk with immune therapy in cancer treatment. Sheng-Kai Hsu, et al. Theranostics. 2021;11(18):8813-8835. PMC8419056, F2
Pathway figure: Inflammation-related pyroptosis, a novel programmed cell death pathway, and its crosstalk with immune therapy in cancer treatment
